Text mining of the figure suggests these Homo sapiens genes: CD8A, TGFB1, TGFB2, TGFB3, CD8B

Caption: TGFβ inhibition promotes T cell infiltration. Schematic depicting the role of TGFβ in (A) promoting T cell exclusion through formation of a stromal barrier and (B) enhanced T cell infiltration and activation by combining TGFβ inhibition with checkpoint blockade.
Paper: One checkpoint may hide another: inhibiting the TGFβ signaling pathway enhances immune checkpoint blockade. Aditi Gupta, et al. Hepatobiliary Surg Nutr. 2019 Jun;8(3):289-294. PMC6561888, F1
Pathway figure: TGFB inhibition promotes T cell infiltration
